Organism: Loktanella vestfoldensis SKA53
Source: RegPrecise 3
Regulator type: RNA regulatory element
Size: 1 genes in 1 operons
Method: comparative genomics reconstruction; positions are relative to the first gene's start codon

Regulated operons:
Operon metK
  Element: TTCTGTCACAACGGC... at -55 (score 58.5)
  metK (SKA53_01171): S-adenosylmethionine synthetase (EC 2.5.1.6)

Regulon: SAM-SAH regulon
Biological process: Methionine metabolism
Effector: S-adenosylmethionine; S-adenosylhomocysteine
Regulator family: RF01727
Regulog: SAM-SAH - Rhodobacterales
